MNXR188205: 3-hydroxyacyl-CoA dehydrogenase (3-oxododecanoyl-CoA)

Reaction: NADH (MNXM10) + 3-oxododecanoyl-CoA (MNXM1364016) + H(+) (MNXM1) = (3S)-3-hydroxydodecanoyl-CoA (MNXM1104711) + NAD(+) (MNXM8)
Mass and charge balanced.
EC numbers: 1.1.1.211 (long-chain-3-hydroxyacyl-CoA dehydrogenase); 1.1.1.35 (3-hydroxyacyl-CoA dehydrogenase)

The same reaction in each source database:
- BiGG HACD5 (3-hydroxyacyl-CoA dehydrogenase (3-oxododecanoyl-CoA)): (S)-3-Hydroxydodecanoyl-CoA + Nicotinamide adenine dinucleotide = 3-Oxododecanoyl-CoA + H+ + Nicotinamide adenine dinucleotide - reduced
- BiGG HACD5i (3-hydroxyacyl-CoA dehydrogenase (3-oxododecanoyl-CoA)): 3-Oxododecanoyl-CoA + H+ + Nicotinamide adenine dinucleotide - reduced = (S)-3-Hydroxydodecanoyl-CoA + Nicotinamide adenine dinucleotide
- BiGG HACD5m (3-hydroxyacyl-CoA dehydrogenase (C12:0)): Nicotinamide adenine dinucleotide + (S)-3-Hydroxydodecanoyl-CoA = H+ + Nicotinamide adenine dinucleotide - reduced + 3-Oxododecanoyl-CoA
- BiGG HACD5p (3 hydroxyacyl CoA dehydrogenase 3 oxodecanoyl CoA peroxisomal): (S)-3-Hydroxydodecanoyl-CoA + Nicotinamide adenine dinucleotide = 3-Oxododecanoyl-CoA + H+ + Nicotinamide adenine dinucleotide - reduced
- KEGG R04741 ((S)-3-hydroxydodecanoyl-CoA:NAD+ oxidoreductase): (S)-3-Hydroxydodecanoyl-CoA + NAD+ <=> 3-Oxododecanoyl-CoA + NADH + H+
- MetaCyc RXN-20676: (S)-3-hydroxydodecanoyl-CoA + NAD+ => 3-oxododecanoyl-CoA + NADH + H+
- Rhea 31179: (3S)-3-hydroxydodecanoyl-CoA + NAD(+) = 3-oxododecanoyl-CoA + NADH + H(+)
- ModelSEED rxn03242 ((S)-3-hydroxydodecanoyl-CoA:NAD+ oxidoreductase; (S)-3-Hydroxydodecanoyl-CoA:NAD+ oxidoreductase; 3-hydroxyacyl-CoA dehydrogenase (3-oxodecanoyl-CoA); 3-hydroxyacyl-CoA dehydrogenase (3-oxododecanoyl-CoA); 3-hydroxyacyl-CoA dehydrogenase (C12:0); 3oxoacyl-coa thiolase (c10:0); R04741): NAD + (S)-3-Hydroxydodecanoyl-CoA = NADH + H+ + 3-Oxododecanoyl-CoA
- ModelSEED rxn20478 (3-hydroxyacyl-CoA dehydrogenase (3-oxodecanoyl-CoA), peroxisomal; (S)-3-Hydroxydodecanoyl-CoA:NAD+ oxidoreductase; (S)-3-hydroxydodecanoyl-CoA:NAD+ oxidoreductase; 3-hydroxyacyl-CoA dehydrogenase (3-oxodecanoyl-CoA); 3-hydroxyacyl-CoA dehydrogenase (3-oxododecanoyl-CoA); 3-hydroxyacyl-CoA dehydrogenase (C12:0); 3oxoacyl-coa thiolase (c10:0); HACD5p): NADH + H+ + 3-Oxododecanoyl-CoA = NAD + (S)-3-Hydroxydodecanoyl-CoA
- ModelSEED rxn34737 (3-hydroxyacyl-CoA dehydrogenase (C12:0); (S)-3-Hydroxydodecanoyl-CoA:NAD+ oxidoreductase; (S)-3-hydroxydodecanoyl-CoA:NAD+ oxidoreductase; 3-hydroxyacyl-CoA dehydrogenase (3-oxodecanoyl-CoA); 3-hydroxyacyl-CoA dehydrogenase (3-oxododecanoyl-CoA); 3oxoacyl-coa thiolase (c10:0); R_HACD5m): NADH + H+ + 3-Oxododecanoyl-CoA = NAD + (S)-3-Hydroxydodecanoyl-CoA
- VMH HACD5: h + Nicotinamide adenine dinucleotide - reduced + 3-Oxododecanoyl-CoA => Nicotinamide adenine dinucleotide + (S)-3-Hydroxydodecanoyl-CoA
- VMH r0722: Nicotinamide adenine dinucleotide + (S)-3-Hydroxydodecanoyl-CoA => h + Nicotinamide adenine dinucleotide - reduced + 3-Oxododecanoyl-CoA
- VMH r0723: Nicotinamide adenine dinucleotide + (S)-3-Hydroxydodecanoyl-CoA => h + Nicotinamide adenine dinucleotide - reduced + 3-Oxododecanoyl-CoA
